EC 1.1.2.8: alcohol dehydrogenase (cytochrome c)

Class: Oxidoreductases (EC 1.-.-.-) > Acting on the CH-OH group of donors (EC 1.1.-.-) > With a cytochrome as acceptor (EC 1.1.2.-)
Reaction catalysed:
- a primary alcohol + 2 Fe(III)-[cytochrome c] = an aldehyde + 2 Fe(II)-[cytochrome c] + 2 H(+)
Rhea reactions: a primary alcohol + 2 Fe(III)-[cytochrome c] = an aldehyde + 2 Fe(II)-[cytochrome c] + 2 H(+) (RHEA:51020)
Comments:
- A periplasmic PQQ-containing quinoprotein.
- Occurs in Pseudomonas and Rhodopseudomonas.
- The enzyme from Pseudomonas aeruginosa uses a specific inducible cytochrome c550 as electron acceptor.
- Acts on a wide range of primary and secondary alcohols, but not methanol.
- It has a homodimeric structure (contrasting with the heterotetrameric structure of EC 1.1.2.7, methanol dehydrogenase (cytochrome c)).
- It is routinely assayed with phenazine methosulfate as electron acceptor.
- Activity is stimulated by ammonia or amines.
- Like all other quinoprotein alcohol dehydrogenases it has an 8-bladed 'propeller' structure, a calcium ion bound to the PQQ in the active site and an unusual disulfide ring structure in close proximity to the PQQ.
- Formerly EC 1.1.99.8.
Cofactors recorded on its proteins: pyrroloquinoline quinone (3), Ca(2+) (3)
Pathways recorded on its proteins:
- Alcohol metabolism; ethanol degradation; acetate from ethanol (2)

Swiss-Prot proteins (3 in 3 organisms):
- Pseudomonas aeruginosa (strain ATCC 15692 / DSM 22644 / CIP 104116 / JCM 14847 / LMG 12228 / 1C / PRS 101 / PAO1): exaA (Q9Z4J7)
- Pseudomonas putida (Arthrobacter siderocapsulatus): qedA (A8R3S4)
- Pseudomonas putida (strain ATCC 47054 / DSM 6125 / CFBP 8728 / NCIMB 11950 / KT2440): pedE (Q88JH5)
